Organism: Escherichia coli K-12 MG1655
General function: pilus
Specific function: Part of the ecpRABCDE operon, which encodes the E.coli common pilus (ECP). ECP is found in both commensal and pathogenic strains and plays a dual role in early-stage biofilm development and host cell recognition. Major subunit of the fimbria (By similarity).

## Gene Ontology
Function: pilus

Protein: Common pilus major fimbrillin subunit EcpA (ecpA, b0293, UniProt P0AAA3)